A drug

## Properties
  Component: Carbazochrome, Phytonadione, Ascorbic acid

## Efficacy
  Hemostatic

## Class
  Cardiovascular agent
  DG02016  Hemostatics

This drug is Carbazochrome, phytonadione and ascorbic acid.
KEGG drug D04967
Also called: Ophthalm K (TN)

## Classification
  Therapeutic category of drugs in Japan > 3  Agents affecting metabolism > 33  Blood and body fluid agents > 332  Hemostatics > 3329  Others

## Comment
  Therapeutic category: 3329
  Product: D04967<JP>

## Cross-references
  PubChem: 17398238
